tmem67 (ZFIN:ZDB-GENE-080716-1)
Organism: Danio rerio
Type: Gene Ontology causal activity model

Annotated activities:
- tmem67 acts causally upstream of or within convergent extension involved in gastrulation [genetic interaction: PMID 22152675]
- tmem67 acts causally upstream of or within cilium assembly [genetic interaction: PMID 22121117]
- tmem67 acts causally upstream of or within convergent extension involved in axis elongation [mutant phenotype: PMID 23393159]
- tmem67 acts causally upstream of or within cilium movement [mutant phenotype: PMID 23393159]
- tmem67 acts causally upstream of or within gastrulation [genetic interaction: PMID 18327255]